Muc5ac: innate immunity interactions
Curated in InnateDB. Organism: Mus musculus.

Stat6 interacts with Muc5ac (physical association; Muc5ac dna). chromatin immunoprecipitation assay, lung, PMID 28205598